ONO AE 248
Rattus norvegicus, Comparative Toxicogenomics Database, MeSH C121546

ONO AE 248 results in increased expression of protein:
- Ppp1r9b (PMID 18726914)

Interactions in context:
- [ONO-AE1-329 co-treated with ONO AE 248] results in increased expression of PPP1R9B protein (PMID 18726914)
- PTGER3 protein affects the reaction [ONO AE 248 results in decreased transport of Calcium] (PMID 12535167)
